References for The MICOS Complex (MICOS-C) Family (TC 8.A.156)

Alkhaja, A.K., D.C. Jans, M. Nikolov, M. Vukotic, O. Lytovchenko, F. Ludewig, W. Schliebs, D. Riedel, H. Urlaub, S. Jakobs, and M. Deckers. (2012). MINOS1 is a conserved component of mitofilin complexes and required for mitochondrial function and cristae organization. Mol. Biol. Cell 23: 247-257.
Hoppins, S., S.R. Collins, A. Cassidy-Stone, E. Hummel, R.M. Devay, L.L. Lackner, B. Westermann, M. Schuldiner, J.S. Weissman, and J. Nunnari. (2011). A mitochondrial-focused genetic interaction map reveals a scaffold-like complex required for inner membrane organization in mitochondria. J. Cell Biol. 195: 323-340.
Raven, J.A. (2020). Determinants, and implications, of the shape and size of thylakoids and cristae. J Plant Physiol. 257: 153342. [Epub: Ahead of Print]